# ADR1 regulon

Organism: Candida albicans SC5314
Source: YEASTRACT+
Targets: 8 genes: 7 with DNA binding evidence, 2 with expression evidence, 1 with both
Sign: positive means that the factor raises the gene's expression

ChEC-seq (direct evidence; PMID 37791798). Strain CAI4. Condition: YPD medium. Genes bound (7):
ADH1, ADR1, CDR1, ECM22, ERG28, ERG5, MRR2

GFP - wt vs TF mutant (indirect evidence; PMID 37791798). Strain CAI4. Condition: YPD medium. Genes positively regulated (2):
ERG11, MRR2

Systematic name: C4_02500C_A
Product: DNA-binding transcription factor
